SynGO synapse annotation of Dlgap1
GO-CAM causal activity model. Organism: Rattus norvegicus.
Rationale: Fig 3 Neuronal activity potentiates GLKAP-DLG2 interaction Literal: "We next analyzed the effect of neuronal activity on GKAP-DLC2 interaction. To enhance neuronal activity, we used a specific blocker of transient outward voltage-dependent potassium currents, 4-AP (1 mM. BRET signal between RLuc8- GKAP and Venus-DLC2 in hippocampal neurons was recorded before and during 4-AP exposure (Fig. 3A)."After 4-AP exposure, the mean BRET signal increased in soma and dendrites" Fig 6 GKAP-DLC2 interaction enhances NMDA synaptic currents Literal "Because GKAP-DLC2 interaction promotes synaptic localizationb of PSD-95, we investigated the modulatory role of this protein assembly on endogenous NMDA current. Neurons transfected with CFP-GKAP or CFP-GKAPmut were recorded in the whole-cell configuration using the patch-clamp technique and transiently perfused with NMDA. GKAP induced a increase in NMDA currents. " We further studied the modulatory action of the GKAP-DLC2 interaction on NMDA current at the synaptic level by analyzing the slow component of miniature excitatory postsynaptic currents (mEPSCs) carried by NMDA currents. The NMDA component was measured 7 mseconds after the peak amplitude of averaged mEPSCs, in untransfected neurons or neurons transfected with GKAP or GKAPmut. Overexpression of GKAP significantly (P,0.05) increased the amplitude of the synaptic NMDA component.". Experimental description: Mouse hippocampal cultures Literal "Hippocampal neuronal primary cultures were prepared from embryonic day 17.5 mice and grown in neurobasal medium" 21/11/2017 Pim - Overexpressed DLGAP1 protein is from rat species. Personal communication with the author: "the GKAP1a cDNA was from rat." - Annotation to the rat species was made.
Gene products: Dlgap1

Annotated activities:
1. activity of Dlgap1 [cell-based assay, direct assay, over expression analysis, patch-clamp recording: PMID 22328512]
   part of: modulation of chemical synaptic transmission (occurs in glutamatergic synapse (part of hippocampal formation)) [PMID 22328512]